Citric acid cycle in Acinetobacter baumannii AB0057
Subsystem of Curated model of A. baumannii AB0057 (BioModels MODEL2406250011), a genome-scale metabolic model of Acinetobacter baumannii AB0057. It holds 25 reactions and 27 genes.

- FADH2 + Ubiquinone-8 <=> FAD + Ubiquinol-8 in the cytoplasm. Succinate dehyrdogenase (EC 1.3.99.1), encoded by (g.1744.peg.2118 and g.1744.peg.2262) or g.1744.peg.2209 or g.1744.peg.2112.
- 3-Carboxy-1-hydroxypropyl-ThPP + lipoamide <=> S-Succinyldihydrolipoamide + Thiamine diphosphate in the cytoplasm. 3-Carboxy-1-hydroxypropyl-ThPP:lipoamide (EC 1.2.4.2), encoded by g.1744.peg.2181.
- 2-Oxoglutarate + H+ + Thiamine diphosphate => 3-Carboxy-1-hydroxypropyl-ThPP + CO2 in the cytoplasm. 2-oxoglutarate dehydrogenase (EC 1.2.4.2), encoded by g.1744.peg.2181.
- Citrate <=> Isocitrate in the cytoplasm. Aconitate hydratase (EC 4.2.1.3), encoded by 480119.5.peg.2378 or 480119.5.peg.624.
- cis-Aconitate + H2O <=> Isocitrate in the cytoplasm. Aconitase (half-reaction B, Isocitrate hydro-lyase) (EC 4.2.1.3), encoded by g.1744.peg.1139 or (g.1744.peg.1139 and g.1744.peg.3064).
- Isocitrate + NADP+ => 2-Oxoglutarate + CO2 + NADPH in the cytoplasm. Isocitrate Dehydrogenase (NADP) (EC 1.1.1.42), encoded by 480119.5.peg.2815 or 480119.5.peg.2817.
- Isocitrate => glyoxylate + Succinate in the cytoplasm. Isocitrate lyase (EC 4.1.3.1), encoded by 480119.5.peg.1064.
- FAD + Succinate <=> FADH2 + Fumarate in the cytoplasm. Succinate dehydrogenase (EC 1.3.5.2, 1.3.5.1), encoded by g.1744.peg.2209 or g.1744.peg.2112 or (g.1744.peg.2118 and g.1744.peg.2262 and unknown gene).
- Fumarate + Menaquinol 8 => Menaquinone 8 + Succinate in the cytoplasm. Fumarate reductase (EC 1.3.99.1), encoded by 480119.5.peg.3010 and 480119.5.peg.3011 and 480119.5.peg.3012 and 480119.5.peg.3013.
- (S)-malate(2-) + Menaquinone 8 => Menaquinol 8 + Oxaloacetate in the cytoplasm. Malate dehydrogenase (menaquinone 8 as acceptor) (EC 1.1.5.4), encoded by 480119.5.peg.978.
- Acetyl-CoA + H2O + Oxaloacetate => Citrate + CoA + H+ in the cytoplasm. Citrate synthase (EC 2.3.3.1, 2.3.3.16, 2.3.3.3), no gene assigned.
- Citrate <=> cis-Aconitate + H2O in the cytoplasm. Aconitase (half-reaction A, Citrate hydro-lyase) (EC 4.2.1.3), encoded by g.1744.peg.1139 or (g.1744.peg.1139 and g.1744.peg.3064).
- Citrate + CoA + H+ <=> Acetyl-CoA + H2O + Oxaloacetate in the cytoplasm. Oxaloacetate synthase, reversible (EC 2.3.3.1, 2.3.3.3, 4.1.3.7), encoded by 480119.5.peg.3014.
- (S)-malate(2-) + NAD+ <=> H+ + NADH + Oxaloacetate in the cytoplasm. Malate dehydrogenase (EC 1.1.1.299, 1.1.1.37), encoded by 480119.5.peg.3337.
- ITP(3-) + Oxaloacetate => CO2 + IDP(3-) + Phosphoenolpyruvate in the cytoplasm. ITP oxaloacetate carboxy lyase adding ITP phosphoenolpyruvate forming, irreversible, encoded by g.1744.peg.2579.
- Menaquinone 8 + Succinate => Fumarate + Menaquinol 8 in the cytoplasm. succinate dehydrogenase (irreversible) (menaquinone8), encoded by 480119.5.peg.3010 and 480119.5.peg.3011 and 480119.5.peg.3012 and 480119.5.peg.3013.
- 2-Demethylmenaquinol 8 + Fumarate => 2-Demethylmenaquinone 8 + Succinate in the cytoplasm. Fumarate reductase (EC 1.3.99.1), encoded by 480119.5.peg.3010 and 480119.5.peg.3011 and 480119.5.peg.3012 and 480119.5.peg.3013.
- Ubiquinone-8 + Succinate => Fumarate + Ubiquinol-8 in the cytoplasm. Succinate dehydrogenase (irreversible) (EC 1.3.5.2), encoded by 480119.5.peg.3010 and 480119.5.peg.3011 and 480119.5.peg.3012 and 480119.5.peg.3013.
- Fumarate + Ubiquinol-8 => Ubiquinone-8 + Succinate in the cytoplasm. Fumarate reductase (EC 1.3.99.1), no gene assigned.
- ATP + CoA + Succinate <=> ADP + phosphate + Succinyl-CoA in the cytoplasm. Succinyl-CoA synthetase (ADP-forming) (EC 6.2.1.5), encoded by 480119.5.peg.3005 or 480119.5.peg.3006.
- dihydrolipoamide + Succinyl-CoA => S-Succinyldihydrolipoamide + CoA in the cytoplasm. succinyl-CoA:enzyme N6-(dihydrolipoyl)lysine S-succinyltransferase, irreversible, encoded by g.1744.peg.2041.
- Fumarate + H2O <=> (S)-malate(2-) in the cytoplasm. Fumarase (EC 4.2.1.2), encoded by 480119.5.peg.2256 or 480119.5.peg.572.
- FAD + (S)-malate(2-) => FADH2 + Oxaloacetate in the cytoplasm. (S)-Malate:FAD oxidoreductase, irreversible, encoded by g.1744.peg.3022.
- (S)-malate(2-) + Ubiquinone-8 => Oxaloacetate + Ubiquinol-8 in the cytoplasm. Malate dehydrogenase (ubiquinone 8 as acceptor) (EC 1.1.5.4), encoded by 480119.5.peg.978.
- (S)-malate(2-) + NAD+ => CO2 + NADH + pyruvate in the cytoplasm. Malic enzyme (NAD) (EC 1.1.1.38, 1.1.1.39), encoded by g.1744.peg.163.

Genes: g.1744.peg.2181, 480119.5.peg.2378, 480119.5.peg.624, g.1744.peg.1139, g.1744.peg.3064, 480119.5.peg.3010, 480119.5.peg.3011, 480119.5.peg.3012, 480119.5.peg.3013, 480119.5.peg.2256, 480119.5.peg.572, 480119.5.peg.2815, 480119.5.peg.2817, 480119.5.peg.1064, g.1744.peg.3022, 480119.5.peg.3337, 480119.5.peg.978, g.1744.peg.163, g.1744.peg.2579, 480119.5.peg.3014, g.1744.peg.2209, g.1744.peg.2112, g.1744.peg.2118, g.1744.peg.2262, 480119.5.peg.3005, 480119.5.peg.3006, g.1744.peg.2041